Transport systems of one family in the Transporter Classification Database (Putative transport proteins).

Uncharacterized protein of 227 aas and 6 TMSs.
Example: UP of Candidatus Saccharibacteria bacterium
Protein: AKM80083 - AKM80083.1 membrane protein of unknown function - Candidatus Saccharibacteria bacterium GW2011_GWC2_44_17 - 6 TMS

Uncharacterized protein of 242 aas and 6 TMSs.
Example: UP of Chlamydia trachomatis
Protein: CRH87171.1 - Uncharacterised protein - Chlamydia trachomatis - 6 TMS

Uncharacterized protein of 226 aas and 7 TMSs.
Example: UP of Salinispira pacifica
Protein: WP_024269614.1 - hypothetical protein - Salinispira pacifica - 7 TMS

Uncharacterized protein of 283 aas and 9 TMSs.
Example: UP of Candidatus Pacearchaeota archaeon
Protein: PIN93152.1 - hypothetical protein COU54_04265 - Candidatus Pacearchaeota archaeon CG10_big_fil_rev_8_21_14_0_10_31_24 - 9 TMS

Uncharacterized protein of 224 aas and 7 TMSs.
Example: UP of Ignavibacteria bacterium
Protein: OGU36615.1 - hypothetical protein A2058_06320 - Ignavibacteria bacterium GWA2_36_19 - 7 TMS

Uncharacterized PAS domain S-box proteinof 552 aas with 6 N-terminal TMSs and a C-terminal histidine sensor kinase homologous to those in family 9.B.238 with closest similarity to 9.B.238.2.2.
Example: UP of Methanosalsum zhilinae
Protein: WP_013898827.1 - PAS domain S-box protein - Methanosalsum zhilinae - 6 TMS

Uncharacterized protein of 233 aas and 7 N-terminal TMSs with a C-terminal sensor kinase domain homologous to those in families 9.B.238 and 2.A.21.
Example: UP of Candidatus Vogelbacteria bacterium
Protein: OHA58142.1 - hypothetical protein A2607_01510 - Candidatus Vogelbacteria bacterium RIFOXYD1_FULL_42_15 - 9 TMS

Uncharacterized protein of 810 aas and 10 N-terminal TMSs, followed by a large hydrophilic domain of equal size.
Example: UP of Candidatus Falkowbacteria bacterium (groundwater metagenome)
Protein: PJA07603.1 - hypothetical protein COX69_04265 - Candidatus Falkowbacteria bacterium CG_4_10_14_0_2_um_filter_48_10 - 11 TMS

Name of this entry: The Uncharacterized Archaeal/Bacterial Protein-9 (UABP1) Family (TC 9.B.259).